cholesterol + NAD(+) = cholest-5-en-3-one + NADH + H(+)
Rhea reaction RHEA:35459

Left side:
- cholesterol: CHEBI:16113; formula C27H46O, charge 0; SMILES CC(C)CCC[C@@H](C)[C@H]1CC[C@H]2[C@@H]3CC=C4C[C@@H](O)CC[C@]4(C)[C@H]3CC[C@]12C
- NAD(+) [NAD(1−)]: CHEBI:57540; formula C21H26N7O14P2, charge -1; SMILES NC(=O)c1ccc[n+]([C@@H]2O[C@H](COP(=O)([O-])OP(=O)([O-])OC[C@H]3O[C@@H](n4cnc5c(N)ncnc54)[C@H](O)[C@@H]3O)[C@@H](O)[C@H]2O)c1
Right side:
- cholest-5-en-3-one: CHEBI:63906; formula C27H44O, charge 0; SMILES CC(C)CCC[C@@H](C)[C@H]1CC[C@H]2[C@@H]3CC=C4CC(=O)CC[C@]4(C)[C@H]3CC[C@]12C
- NADH [NADH(2−)]: CHEBI:57945; formula C21H27N7O14P2, charge -2; SMILES NC(=O)C1=CN([C@@H]2O[C@H](COP(=O)([O-])OP(=O)([O-])OC[C@H]3O[C@@H](n4cnc5c(N)ncnc54)[C@H](O)[C@@H]3O)[C@@H](O)[C@H]2O)C=CC1
- H(+) [hydron]: CHEBI:15378; formula H, charge 1; SMILES [H+]
Reaction SMILES (left to right): [H][C@@]12C/C=C3/C[C@@H](O)CC[C@]3(C)[C@@]1([H])CC[C@@]1(C)[C@@]2([H])CC[C@]1([H])[C@H](C)CCCC(C)C.NC(=O)C1=CC=C[N+]([C@@H]2O[C@H](COP(=O)([O-])OP(=O)([O-])OC[C@H]3O[C@@H](N4C=NC5=C4N=CN=C5N)[C@H](O)[C@@H]3O)[C@@H](O)[C@H]2O)=C1>>[H][C@@]12CC=C3CC(=O)CC[C@]3(C)[C@@]1([H])CC[C@@]1(C)[C@@]2([H])CC[C@]1([H])[C@H](C)CCCC(C)C.NC(=O)C1=CN([C@@H]2O[C@H](COP(=O)([O-])OP(=O)([O-])OC[C@H]3O[C@@H](N4C=NC5=C4N=CN=C5N)[C@H](O)[C@@H]3O)[C@@H](O)[C@H]2O)C=CC1.[H+]
Status: approved, chemically balanced.
Gene Ontology function: GO:0102294 cholesterol dehydrogenase (NAD+) activity
Cross-references: MetaCyc RXN-12693
Specific form of: a 3beta-hydroxy-Delta(5)-steroid + NAD(+) = a 3-oxo-Delta(5)-steroid + NADH + H(+) (RHEA:24076)

Enzymes curated in Swiss-Prot (3 proteins, 3 organisms):
- Mycobacterium tuberculosis (strain ATCC 25618 / H37Rv): Rv1106c, 3 beta-hydroxysteroid dehydrogenase/Delta 5-->4-isomerase (P9WQP7; physiological direction left-to-right; experimental; PMID:17630785)
- Caenorhabditis elegans: hsd-1, 3beta-hydroxysteroid dehydrogenase/Delta(5)-Delta(4) isomerase 1 (Q9XWF0; physiological direction left-to-right; curator inference; PMID:18495818)
- Mycobacterium tuberculosis (strain CDC 1551 / Oshkosh): MT1137, 3 beta-hydroxysteroid dehydrogenase/Delta 5-->4-isomerase (P9WQP6; physiological direction left-to-right; by similarity)

Literature: PMID:21257778, PMID:18495818, PMID:17630785
